Organism: Arabidopsis thaliana
Source: AraCyc PMN 17

Reactions in order:
1. L-threonine + hydrogen carbonate + ATP <=> (L-threonylcarbamoyl)adenylate + pyrophosphate + H2O (EC 2.7.7.87)
   enzyme: L-threonylcarbamoyladenylate synthase, encoded by AT5G60590
2. (L-threonylcarbamoyl)adenylate + an adenine37 in tRNA => an N6-L-threonylcarbamoyladenine37 in tRNA + AMP + H+ (EC 2.3.1.234)
   enzyme: N(6)-L-threonylcarbamoyladenine synthase, encoded by AT2G45270, AT4G22720
3. an N6-L-threonylcarbamoyladenine37 in tRNA + ATP => a cyclic N6-L-threonylcarbamoyladenosine 37 in tRNA + ADP + phosphate (EC 6.1)
   enzyme: enzyme, encoded by AT5G37530

Genes (4): AT5G60590, GCP1, AT4G22720, AT5G37530

Pathway name: N⁶-L-threonylcarbamoyladenosine³⁷-modified tRNA biosynthesis

Identifier: PWY0-1587
Pathway class: Nucleic Acid Processing
Linked pathways: L-threonine -> L-threonine biosynthesis
